Htr5a (MGI:MGI:96283)
GO-CAM causal activity model. Organism: Mus musculus.

Annotated activities:
- Htr5a has G protein-coupled serotonin receptor activity [sequence orthology: PMID 7988681]
- Htr5a acts causally upstream of or within adenylate cyclase-activating G protein-coupled receptor signaling pathway [direct assay: PMID 11406289]